MNXR205102: reaction in the MetaNetX namespace

Reaction: 1-(11Z-Docosenoyl)-Glycero-3-Phosphate (MNXM1560484) + CoA (MNXM727276) = sn-glycerol 3-phosphate (MNXM66) + (11Z)-docosenoyl-CoA(4-) (MNXM744510)
Mass and charge balanced.
Compounds:
- 1-(11Z-Docosenoyl)-Glycero-3-Phosphate (MNXM1560484; vmhM:M00441), C25H47O7P, charge -2, SMILES CCCCCCCCCCC=CCCCCCCCCCC(=O)OCC(O)COP(=O)([O-])[O-]
- CoA (MNXM727276; chebi:57287), C21H32N7O16P3S, charge -4, SMILES CC(C)(COP(=O)([O-])OP(=O)([O-])OC[C@H]1O[C@@H](N2C=NC3=C2N=CN=C3N)[C@H](O)[C@@H]1OP(=O)([O-])[O-])[C@@H](O)C(=O)NCCC(=O)NCCS
- sn-glycerol 3-phosphate (MNXM66; chebi:57597), C3H7O6P, charge -2, SMILES O=P([O-])([O-])OC[C@H](O)CO
- (11Z)-docosenoyl-CoA(4-) (MNXM744510; chebi:232625), C43H72N7O17P3S, charge -4, SMILES CCCCCCCCCC/C=C\CCCCCCCCCC(=O)SCCNC(=O)CCNC(=O)[C@H](O)C(C)(C)COP(=O)([O-])OP(=O)([O-])OC[C@H]1O[C@@H](N2C=NC3=C2N=CN=C3N)[C@H](O)[C@@H]1OP(=O)([O-])[O-]

The same reaction in each source database:
- VMH HMR_0516: Glycerol 3-phosphate + 11Z-Docosenoyl Coenzyme A => Coenzyme A + 1-(11Z-Docosenoyl)-Glycero-3-Phosphate
